fipronil
Palaemon pugio, Comparative Toxicogenomics Database, MeSH C082360

Fipronil affects the expression of mRNA:
- CTSB (PMID 16786705)

Fipronil affects the expression of protein:
- CTSB (PMID 16786705)
